MNXR187674: reaction in the MetaNetX namespace

Reaction: (Z)-4-methylsulfanylbutyl-N-(sulfonatooxy)methanimidothioate (MNXM164101) = 5-(methylsulfanyl)pentanenitrile (MNXM166526) + elemental sulfur (MNXM2820) + sulfate (MNXM58)
Not balanced or not checked.

The same reaction in each source database:
- ModelSEED rxn47855: 2-[4-(methylsulfanyl)butyl]-thiohydroximate-O-sulfate = Sulfate + H+ + Elemental-Sulfur + 5-(methylsulfanyl)pentanenitrile
